Fut4, fucosyltransferase 4 (alpha (1,3) fucosyltransferase, myeloid-specific) (Macaca mulatta)
============================================================

Lipid-related gene in the LIPID MAPS Proteome Database (LMP012681). Gene ID 60670. UniProt G3V757.

Synonyms: Fuct;
Alternate names: alpha-(1,3)-fucosyltransferase 4; fuc-TIV; fucT-IV; fucosyltransferase IV; galactoside 3-L-fucosyltransferase; alpha 13-fucosyltransferase Fuc-T (similar to mouse Fut4); alpha 1,3-fucosyltransferase Fuc-T (similar to mouse Fut4);
Map Location: 8q11
Summary: displays fucosyltransferase activity for type 2 (Gal beta1-->GlcNac)-containing oligosaccharides and neolactotetraosylceramide [RGD, Feb 2006]
KEGG pathways: Glycosphingolipid biosynthesis - lacto and neolacto series; Metabolic pathways; Other types of O-glycan biosynthesis
GO function: fucosyltransferase activity (IEA)
GO process: protein glycosylation (IEA)
GO component: Golgi cisterna membrane (IEA); cell periphery (IEA); cell surface (IEA); integral component of membrane (IEA)
Domains: Glycosyl transferase, family 10